ADAMTS10: innate immunity interactions
Curated in InnateDB. Organism: Homo sapiens.

ADAMTS10 interacts with CEBPD (physical association; ADAMTS10 dna). chromatin immunoprecipitation array, keratinocyte, breast, PMID 21072181
ADAMTS10 interacts with CREB1 (physical association; ADAMTS10 dna). chromatin immunoprecipitation array, lymphocyte, chronic myeloid leukemia cell line, PMID 18160048